Possible Homo sapiens genes, matched automatically to the figure's text: ATG5, ATG7, ATG10, ATG3, ATG12, ATG14, UVRAG, ATG13, MTOR, ULK1, ULK2

Caption: Compounds that inhibit and activate autophagy. Autophagy inhibitors: 3-methyladenine inhibits PI3K. Bafilomycin A1 causes dissociation of the Beclin 1-Vps34 complex and prevents the formation of autolysosome. Chloroquine/hydroxychloroquine, NH4Cl, and leupeptin rapidly neutralizing the acidic environment of the lysosome and are used to block lysosomal degradation of substrates. Leupeptin inhibits cysteine, serine and threonine peptidases, and hence blocking protein degradation at the last step of autophagy. Autophagy activators: rapamycin inhibits the mTOR. RAD001 and AP23573 are rapamycin derivatives having comparatively higher safely with minimum dose toxicities. Trehalose causes LC3-I to LC3-II conversion in an mTOR-independent pathway. Valproic acid increases LC3-II and Beclin 1 concentrations.
Paper: A Comprehensive Review of Autophagy and Its Various Roles in Infectious, Non-Infectious, and Lifestyle Diseases: Current Knowledge and Prospects for Disease Prevention, Novel Drug Design, and Therapy. Rekha Khandia, et al. Cells. 2019 Jul;8(7):674. PMC6678135, F7
Pathway figure: Compounds that inhibit and activate autophagy
